MNXR97347: Linoleate desaturase (18:3(9Z,12Z,15Z)/18:1(9Z))

Reaction: 2 NADH (MNXM10) + Diacylglyceryl-N,N,N-trimethylhomoserine (18:2(9Z,12Z)/18:1(9Z)) (MNXM146380) + O2 (MNXM735438) = Diacylglyceryl-N,N,N-trimethylhomoserine (18:3(9Z,12Z,15Z)/18:1(9Z)) (MNXM147085) + 2 NAD(+) (MNXM8) + 2 H2O (WATER)
Not balanced or not checked.
Compounds:
- NADH (MNXM10; chebi:57945), C21H27N7O14P2, charge -2, SMILES NC(=O)C1=CN([C@@H]2O[C@H](COP(=O)([O-])OP(=O)([O-])OC[C@H]3O[C@@H](N4C=NC5=C4N=CN=C5N)[C@H](O)[C@@H]3O)[C@@H](O)[C@H]2O)C=CC1
- Diacylglyceryl-N,N,N-trimethylhomoserine (18:2(9Z,12Z)/18:1(9Z)) (MNXM146380; biggM:dgts1829Z12Z1819Z)
- O2 (MNXM735438; chebi:15379), O2, charge 0, SMILES O=O
- Diacylglyceryl-N,N,N-trimethylhomoserine (18:3(9Z,12Z,15Z)/18:1(9Z)) (MNXM147085; biggM:dgts1839Z12Z15Z1819Z)
- NAD(+) (MNXM8; chebi:57540), C21H26N7O14P2, charge -1, SMILES NC(=O)C1=CC=C[N+]([C@@H]2O[C@H](COP(=O)([O-])OP(=O)([O-])OC[C@H]3O[C@@H](N4C=NC5=C4N=CN=C5N)[C@H](O)[C@@H]3O)[C@@H](O)[C@H]2O)=C1
- H2O (WATER; mnx:WATER), H2O, charge 0, SMILES [H]O[H]

The same reaction in each source database:
- BiGG DGTSDS1839Z12Z15Z1819Z (Linoleate desaturase (18:3(9Z,12Z,15Z)/18:1(9Z))): 2 H2O H2O + 2 Nicotinamide adenine dinucleotide + Diacylglyceryl-N,N,N-trimethylhomoserine (18:3(9Z,12Z,15Z)/18:1(9Z)) = 2 Nicotinamide adenine dinucleotide - reduced + O2 O2 + Diacylglyceryl-N,N,N-trimethylhomoserine (18:2(9Z,12Z)/18:1(9Z))
- ModelSEED rxn34950 (linoleate desaturase (18:3(9Z,12Z,15Z)/18:1(9Z)); R_DGTSDS1839Z12Z15Z1819Z): 2 NADH + O2 + 2 H+ + diacylglyceryl-N,N,N-trimethylhomoserine (18:2(9Z,12Z)/18:1(9Z)) = 2 H2O + 2 NAD + diacylglyceryl-N,N,N-trimethylhomoserine (18:3(9Z,12Z,15Z)/18:1(9Z))
